D-Mannose 1-phosphate
KEGG compound C00636
Also called: alpha-D-Mannose 1-phosphate

[Properties]
  Formula: C6H13O9P
  Exact mass: 260.0297
  Mol weight: 260.14

[Reactions]
  GDP-mannose + H2O <=> GMP + D-Mannose 1-phosphate (R00881, EC 3.6.1.21, 3.6.1.-)
  GDP + D-Mannose 1-phosphate <=> Orthophosphate + GDP-mannose (R00883, EC 2.7.7.22)
  GTP + D-Mannose 1-phosphate <=> Diphosphate + GDP-mannose (R00885, EC 2.7.7.13)
  D-Mannose 6-phosphate <=> D-Mannose 1-phosphate (R01818, EC 5.4.2.8)
  ADP-mannose + H2O <=> AMP + D-Mannose 1-phosphate (R02677, EC 3.6.1.21)
  GDP-L-galactose + D-Mannose 1-phosphate <=> beta-L-Galactose 1-phosphate + GDP-mannose (R07678, EC 2.7.7.69)
  4-O-beta-D-Mannopyranosyl-D-glucopyranose + Orthophosphate <=> D-Glucose + D-Mannose 1-phosphate (R09943, EC 2.4.1.281)
  1,4-beta-D-Mannooligosaccharide(n) + (n-2) Orthophosphate <=> Mannobiose + (n-2) D-Mannose 1-phosphate (R10811, EC 2.4.1.319)
  beta-D-Mannosyl-1,4-N-acetyl-D-glucosamine + Orthophosphate <=> N-Acetyl-D-glucosamine + D-Mannose 1-phosphate (R10829, EC 2.4.1.320)
  1,2-beta-Oligomannan(n) + Orthophosphate <=> 1,2-beta-Oligomannan(n-1) + D-Mannose 1-phosphate (R11397, EC 2.4.1.340)
  beta-1,2-Mannobiose + Orthophosphate <=> D-Mannose + D-Mannose 1-phosphate (R11398, EC 2.4.1.339)
  D-Mannose 1-phosphate <=> NDP-D-mannose (R11429)
  GDP-glucose + D-Mannose 1-phosphate <=> D-Glucose 1-phosphate + GDP-mannose (R12607, EC 2.7.7.69)

[Pathways]
  Fructose and mannose metabolism (map00051)
  Amino sugar and nucleotide sugar metabolism (map00520)
  O-Antigen nucleotide sugar biosynthesis (map00541)
  Biosynthesis of enediyne antibiotics (map01059)
  Metabolic pathways (map01100)
  Biosynthesis of secondary metabolites (map01110)
  Biosynthesis of cofactors (map01240)
  Biosynthesis of nucleotide sugars (map01250)

[Modules]
  Ascorbate biosynthesis, plants, fructose-6P => ascorbate (M00114)
  GDP-Man biosynthesis, Fru-6P => GDP-Man (M01000)
  GDP-D-Rha4N biosynthesis, Fru-6P => GDP-D-Rha4N (M01006)
  GDP-Man biosynthesis, Man => GDP-Man (M01015)

[Cross-references]
  PubChem: 3909
  KNApSAcK: C00007389
  PDB-CCD: M1P[PDBj]
  NIKKAJI: J313.724D
